Pathway figure: Biological Significance of YAP/TAZ in Pancreatic Ductal Adenocarcinoma
Paper: Biological Significance of YAP/TAZ in Pancreatic Ductal Adenocarcinoma. Hiromitsu Hayashi, et al. Front Oncol. 2021;11:700315. PMC8358930, F1
Candidate Homo sapiens genes, from OCR of the figure and alias matching: MST1, LATS2, LATS1
Candidate Mus musculus genes, from OCR of the figure and alias matching: Mst1, Lats2, Lats1

Caption: Regulation of the Hippo signaling pathway in mammalian cells. See text for details.
